Organism: Mus musculus

Receptors in cell-cell communication lists:
1. Cubn (Cubilin): listed by MEBOCOST; metabolite transporter
2. Gc (Vitamin D-binding protein): listed by MEBOCOST; metabolite transporter
3. Lrp2 (Low-density lipoprotein receptor-related protein 2): listed by MEBOCOST; metabolite transporter
4. Vdr (Vitamin D3 receptor): listed by MEBOCOST; metabolite nuclear receptor; PMID 25201891, 33348854

Ligand: Calcidiol